Trib2: innate immunity interactions
Curated in InnateDB. Organism: Mus musculus.

Stat4 interacts with Trib2 (transcriptional regulation; Trib2 dna). chromatin immunoprecipitation array, CD4-positive helper T cell, PMID 19710469